AA005
Homo sapiens, Comparative Toxicogenomics Database, MeSH C483824

AA005 affects the localization of protein:
- AIFM1 (PMID 29921883)

AA005 results in decreased expression of mRNA:
- MCL1 (PMID 29921883)

AA005 results in decreased expression of protein:
- MCL1 (PMID 29921883)

AA005 results in increased expression of protein:
- RIPK1 (PMID 29921883)

Interactions in context:
- MCL1 results in decreased susceptibility to AA005 (PMID 29921883)

Effects on cell and tissue processes:
- AA005 results in increased negative regulation of mitochondrial electron transport, NADH to ubiquinone, in Cell Line, Tumor, Mitochondria (PMID 14613114)
- AA005 results in increased positive regulation of apoptotic process, in Cell Line, Tumor (PMID 14613114)
- AA005 results in increased positive regulation of necroptotic process, in Cell Line, Tumor (PMID 29921883)
- AA005 results in increased positive regulation of necrotic cell death, in Cell Line, Tumor (PMID 14613114)
- AA005 affects regulation of mitochondrial membrane potential, in Cell Line, Tumor, Mitochondria, Mitochondrial Membranes (PMID 14613114)
